Organism: Bos taurus
Source: PhosphoSitePlus kinase-substrate dataset
Notation: residue and position, then seven residues on each side, with modifiable residues in lower case

Substrates (1):
- TUFM (Tu translation elongation factor, mitochondrial): Y115 INAAHVEySTAARHY in GTP_EFTU (in vitro, human kinase); Y246 LLDAVDTyIPVPTRD in GTP_EFTU (in vitro, human kinase)

Kinase: FYN (FYN proto-oncogene, Src family tyrosine kinase)
